Bile Acid Signaling Controls (PW100949)

Organism: Homo sapiens
Category: Signaling

Description:
Bile acids (BAs) are a diverse group of amphipathic steroid molecules that enable micelle formation and facilitate intes- tinal absorption, emulsification, and transport of nutrients, lipids, and lipophilic vitamins. This pathway is consisted of multiple pathways that are important for body health and possible disease development.

Proteins:
Bile acid receptor (NR1H4, Q96RI1); Fibroblast growth factor 19 (FGF19, O95750); Fibroblast growth factor receptor 4 (FGFR4, P22455); Nuclear receptor subfamily 0 group B member 2 (NR0B2, Q15466); Cholesterol 7-alpha-monooxygenase (CYP7A1, P22680)

Compounds and other labels in the diagram:
Bile Acid 

References:
PMID 29339445